Context-Dependent Roles of Claudins in Tumorigenesis
Context-Dependent Roles of Claudins in Tumorigenesis. Jian Li. Front Oncol. 2021;11:676781. PMC8329526, F2

Protumor role of claudins. The mechanisms underlying tumorigenesis due to claudins have also not been well established. Studies mainly support the hypothesis that claudins activate various signaling pathways or proteases to promote tumorigenesis directly and indirectly. One direct pathway involves association with other molecules, such as epithelial cell adhesion molecule (EpCAM), membrane type-matrix metalloproteinases (MT-MMPs), disintegrin and metalloproteinase 10 (ADAM10) and integrins, which activate claudins to participate in signal transduction, extracellular matrix (ECM) degradation and receptor cleavage. Another direct way involves association with transcription factors (TFs) such as YAP/TAZ and β-catenin to induce the nuclear accumulation of these TFs, although the exact mechanisms through which claudins induce gene transcription are not clear. An indirect way in which claudins activate oncogenic pathways is proposed to require two kinds of molecules. One kind is proteases such as MMPs, which cleave the ECM to release GFs to activate the RTK/PI3K, MAPK, TGF-β/SMAD, and JAK/STAT pathways. Another indirect way is through protein kinases, such as SFK, ABL and Tyk2, which can phosphorylate downstream molecules involved in oncogenic pathways, although the mechanisms through which claudins activate these kinases are not clear. In addition, these signaling pathways are extensively interconnected at various levels, which integrate signaling from claudins to promote tumorigenesis. Although there have been studies that reported the effect of claudins on some of the molecules shown, the exact mechanisms involved are not known (represented by dashed line arrows in the figure).

Candidate Homo sapiens genes, from OCR of the figure and alias matching: SPX, PTEN, HES1, TAF9, NANOG, RUNX1, MYC, GSK3B, CDH1, APC, BCL9, EPCAM, SMAD2, SMAD3, TYK2
Candidate Mus musculus genes, from OCR of the figure and alias matching: Csl, Spx, Pten, Hes1, Taf9, Nanog, Runx1, ras, Myc, Gsk3b, Cdh1, Apc, Bcl9, Epcam, Smad2, Smad3, Tyk2
